CALM3: innate immunity interactions
Curated in InnateDB. Organism: Homo sapiens.

- BMI1 physically associates with CALM3 (physical association). coimmunoprecipitation, epithelial cell, prostate gland, PMID 24457600